Relations of Homo sapiens KRTAP12-1 in Comparative Toxicogenomics Database, through Pathway Commons
This database curates links between chemicals and genes. Its gene-to-gene pairs are inferred by rule, often only because both genes are linked to the same chemical, so the cited papers may not show a direct effect.

KRTAP12-1 is affected by CGP 52608 [PMID 28238834]; benzo[a]pyrene [PMID 27901495]; cadmium atom [PMID 35301059].
KRTAP12-1 is in a complex with RORA.